Pathway: chorismate biosynthesis
Organism: Magnetococcus marinus (strain ATCC BAA-1437 / JCM 17883 / MC-1)

Class: Metabolic intermediate biosynthesis

Sub-pathway: chorismate from D-erythrose 4-phosphate and phosphoenolpyruvate
Step 4 of 7: Shikimate dehydrogenase (NADP(+)), gene aroE (Mmc1_0022), UniProt A0L3K8, EC 1.1.1.25
  shikimate + NADP(+) = 3-dehydroshikimate + NADPH + H(+) [RHEA:17737]
  Evidence for the pathway: by sequence model
Step 6 of 7: 3-phosphoshikimate 1-carboxyvinyltransferase, gene aroA (Mmc1_0174), UniProt A0L408, EC 2.5.1.19
  3-phosphoshikimate + phosphoenolpyruvate => 5-O-(1-carboxyvinyl)-3-phosphoshikimate + phosphate [RHEA:21256]
  Location: Cytoplasm
  Function: Catalyzes the transfer of the enolpyruvyl moiety of phosphoenolpyruvate (PEP) to the 5-hydroxyl of shikimate-3-phosphate (S3P) to produce enolpyruvyl shikimate-3-phosphate and inorganic phosphate.
  Evidence for the pathway: by sequence model
Step 7 of 7: Chorismate synthase, gene aroC (Mmc1_3619), UniProt A0LDR1, EC 4.2.3.5
  5-O-(1-carboxyvinyl)-3-phosphoshikimate = chorismate + phosphate [RHEA:21020]
  Cofactors: FMNH2
  Function: Catalyzes the anti-1,4-elimination of the C-3 phosphate and the C-6 proR hydrogen from 5-enolpyruvylshikimate-3-phosphate (EPSP) to yield chorismate, which is the branch point compound that serves as the starting substrate for the three terminal pathways of aromatic amino acid biosynthesis. This reaction introduces a second double bond into the aromatic ring system.
  Evidence for the pathway: by sequence model
